MNXR196512: alpha-L-arabinopyranose:NAD+ 1-oxidoreductase

Reaction: NADH + L-arabinono-1,4-lactone + H(+) = alpha-L-arabinopyanose + NAD(+)
Mass and charge balanced.
Compounds:
- NADH (MNXM10; chebi:57945), C21H27N7O14P2, charge -2, SMILES NC(=O)C1=CN([C@@H]2O[C@H](COP(=O)([O-])OP(=O)([O-])OC[C@H]3O[C@@H](N4C=NC5=C4N=CN=C5N)[C@H](O)[C@@H]3O)[C@@H](O)[C@H]2O)C=CC1
- L-arabinono-1,4-lactone (MNXM1674; chebi:17100), C5H8O5, charge 0, SMILES O=C1O[C@@H](CO)[C@H](O)[C@H]1O
- H(+) (MNXM1; mnx:PROTON), H, charge 1, SMILES [H+]
- alpha-L-arabinopyanose (MNXM735720; chebi:46987), C5H10O5, charge 0, SMILES O[C@@H]1[C@@H](O)[C@@H](O)CO[C@H]1O
- NAD(+) (MNXM8; chebi:57540), C21H26N7O14P2, charge -1, SMILES NC(=O)C1=CC=C[N+]([C@@H]2O[C@H](COP(=O)([O-])OP(=O)([O-])OC[C@H]3O[C@@H](N4C=NC5=C4N=CN=C5N)[C@H](O)[C@@H]3O)[C@@H](O)[C@H]2O)=C1
EC numbers: 1.1.1.359 (aldose 1-dehydrogenase [NAD(P)(+)]); 1.1.1.376 (L-arabinose 1-dehydrogenase [NAD(P)(+)]); 1.1.1.46 (L-arabinose 1-dehydrogenase)

The same reaction in each source database:
- KEGG R12971 (alpha-L-arabinopyranose:NAD+ 1-oxidoreductase): alpha-L-Arabinopyranose + NAD+ <=> L-Arabinono-1,4-lactone + NADH + H+
- Rhea 17925: alpha-L-arabinopyanose + NAD(+) = L-arabinono-1,4-lactone + NADH + H(+)
- ModelSEED rxn37367 (RXN-8774.c.metaexp.ARABINOSE_NAD_NADH): NAD + alpha-L-arabinopyranose = NADH + H+ + L-Arabinono-1,4-lactone
